Reaction class: O1c-O2b:*-S4a:P1b-P1b
KEGG reaction class RC00007 (atom-type changes at the reaction centre, the different atoms and the matched atoms)

## Substrate-product pairs
  3'-Phosphoadenylyl sulfate / Adenosine 3',5'-bisphosphate
  AMP / Adenylyl sulfate

## Reactions
  4-Methylthiobutyl-desulfoglucosinolate + 3'-Phosphoadenylyl sulfate <=> Glucoerucin + Adenosine 3',5'-bisphosphate (R08671)
  3-Methylthiopropyl-desulfoglucosinolate + 3'-Phosphoadenylyl sulfate <=> Glucoiberverin + Adenosine 3',5'-bisphosphate (R08669)
  3'-Phosphoadenylyl sulfate + alpha,alpha-Trehalose <=> Adenosine 3',5'-bisphosphate + 2-Sulfotrehalose (R10971)
  Thioredoxin + 3'-Phosphoadenylyl sulfate <=> Thioredoxin disulfide + Sulfite + Adenosine 3',5'-bisphosphate (R02021)
  AMP + Sulfite + Glutathione disulfide <=> Adenylyl sulfate + 2 Glutathione (R05717)
  3'-Phosphoadenylyl sulfate + Quercetin 3-sulfate <=> Adenosine 3',5'-bisphosphate + Quercetin 3,4'-bissulfate (R02633)
  3'-Phosphoadenylyl sulfate + Glycolithocholate <=> Adenosine 3',5'-bisphosphate + Sulfoglycolithocholate (R07287)
  3'-Phosphoadenylyl sulfate + Thiol <=> Adenosine 3',5'-bisphosphate + S-Alkyl thiosulfate (R01236)
  3'-Phosphoadenylyl sulfate + Choline <=> Adenosine 3',5'-bisphosphate + Choline sulfate (R01027)
  Dehydroalanine + 3'-Phosphoadenylyl sulfate <=> L-Cysteate + Adenosine 3',5'-bisphosphate (R08699)
  3'-Phosphoadenylyl sulfate + Dehydroepiandrosterone <=> Adenosine 3',5'-bisphosphate + Dehydroepiandrosterone sulfate (R03405)
  Alcohol + 3'-Phosphoadenylyl sulfate <=> Alkyl sulfate + Adenosine 3',5'-bisphosphate (R00629)
  Pregnenolone + 3'-Phosphoadenylyl sulfate <=> 3beta-Hydroxypregn-5-en-20-one sulfate + Adenosine 3',5'-bisphosphate (R08978)
  Cholesterol + 3'-Phosphoadenylyl sulfate <=> Cholesterol sulfate + Adenosine 3',5'-bisphosphate (R08977)
  Indolylmethyl-desulfoglucosinolate + 3'-Phosphoadenylyl sulfate <=> Glucobrassicin + Adenosine 3',5'-bisphosphate (R08167)
  3'-Phosphoadenylyl sulfate + Aniline <=> Adenosine 3',5'-bisphosphate + Benzenamine sulfate (R01861)
  3'-Phosphoadenylyl sulfate + Protein tyrosine <=> Adenosine 3',5'-bisphosphate + Protein tyrosine-O-sulfate (R02586)
  AMP + Sulfite + FAD <=> Adenylyl sulfate + FADH2 (R08553)
  p-Hydroxybenzyldesulphoglucosinolate + 3'-Phosphoadenylyl sulfate <=> Sinalbin + Adenosine 3',5'-bisphosphate (R08662)
  3'-Phosphoadenylyl sulfate + Amine <=> Adenosine 3',5'-bisphosphate + Sulfamate (R02809)
  3'-Phosphoadenylyl sulfate + Psychosine <=> Adenosine 3',5'-bisphosphate + Psychosine sulfate (R03700)
  3'-Phosphoadenylyl sulfate + UDP-N-acetyl-D-galactosamine 4-sulfate <=> Adenosine 3',5'-bisphosphate + UDP-N-acetyl-D-galactosamine 4,6-bissulfate (R04476)
  3'-Phosphoadenylyl sulfate + Estradiol-17beta <=> Adenosine 3',5'-bisphosphate + Estradiol-17beta 3-sulfate (R00535)
  3'-Phosphoadenylyl sulfate + Desulfoglucotropeolin <=> Adenosine 3',5'-bisphosphate + Glucotropaeolin (R03214)
  3'-Phosphoadenylyl sulfate + Petromyzonol <=> Adenosine 3',5'-bisphosphate + Petromyzonol 24-sulfate (R07797)
  3'-Phosphoadenylyl sulfate + Taurolithocholate <=> Adenosine 3',5'-bisphosphate + Taurolithocholate sulfate (R03987)
  3'-Phosphoadenylyl sulfate + Lactosylceramide <=> Adenosine 3',5'-bisphosphate + Lactosylceramide sulfate (R12960)
  3'-Phosphoadenylyl sulfate + Phenol <=> Adenosine 3',5'-bisphosphate + Aryl sulfate (R01242)
  3'-Phosphoadenylyl sulfate + Quercetin 3,3'-bissulfate <=> Adenosine 3',5'-bisphosphate + Quercetin 3,3',7-trissulfate (R03289)
  3'-Phosphoadenylyl sulfate + omega-Hydroxy-beta-dihydromenaquinone-9 <=> Adenosine 3',5'-bisphosphate + omega-Sulfo-beta-dihydromenaquinone-9 (R12794)
  3'-Phosphoadenylyl sulfate + [Heparan sulfate]-glucosamine <=> Adenosine 3',5'-bisphosphate + [Heparan sulfate]-glucosamine 3-sulfate (R05798)
  3'-Phosphoadenylyl sulfate + Estrone <=> Adenosine 3',5'-bisphosphate + Estrone 3-sulfate (R02350)
  3'-Phosphoadenylyl sulfate + alpha-D-Glucosyl-1,6-alpha-D-glucosyl-1,6-alpha-D-glucosyl-1,3-1-O-alkyl-2-O-acylglycerol <=> Adenosine 3',5'-bisphosphate + 6-Sulfo-alpha-D-glucosyl-1,6-alpha-D-glucosyl-1,6-alpha-D-glucosyl-1,3-1-O-alkyl-2-O-acylglycerol (R04643)
  3'-Phosphoadenylyl sulfate + Galactosylceramide <=> Adenosine 3',5'-bisphosphate + Sulfatide (R04017)
  3'-Phosphoadenylyl sulfate + 2-Methoxyestrone <=> Adenosine 3',5'-bisphosphate + 2-Methoxyestrone 3-sulfate (R00536)
  Sulfite + Acceptor + AMP <=> Adenylyl sulfate + Reduced acceptor (R00860)
  3'-Phosphoadenylyl sulfate + 7-Methylthioheptyl-desulfoglucosinolate <=> Adenosine 3',5'-bisphosphate + 7-Methylthioheptyl glucosinolate (R11887)
  3'-Phosphoadenylyl sulfate + Phenolic steroid <=> Adenosine 3',5'-bisphosphate + Steroid O-sulfate (R03946)
  3'-Phosphoadenylyl sulfate + Chondroitin <=> Adenosine 3',5'-bisphosphate + Chondroitin 4-sulfate (R02180)
  3'-Phosphoadenylyl sulfate + Chondroitin 4-sulfate <=> Adenosine 3',5'-bisphosphate + Chondroitin 4,6-sulfate (R10869)
  3'-Phosphoadenylyl sulfate + Digalactosylceramide <=> Adenosine 3',5'-bisphosphate + Digalactosylceramide sulfate (R05105)
  3'-Phosphoadenylyl sulfate + Dermatan 4-sulfate <=> Adenosine 3',5'-bisphosphate + Dermatan 4,6-sulfate (R10868)
  3'-Phosphoadenylyl sulfate + Quercetin <=> Adenosine 3',5'-bisphosphate + Quercetin 3-sulfate (R02159)
  3'-Phosphoadenylyl sulfate + Chondroitin <=> Adenosine 3',5'-bisphosphate + Chondroitin 6-sulfate (R02181)
  3'-Phosphoadenylyl sulfate + Dermatan <=> Adenosine 3',5'-bisphosphate + Dermatan 6'-sulfate (R07288)
  3'-Phosphoadenylyl sulfate + 12-Hydroxyjasmonate <=> Adenosine 3',5'-bisphosphate + 12-Sulfooxyjasmonate (R11796)
  3'-Phosphoadenylyl sulfate + H2O <=> Sulfate + Adenosine 3',5'-bisphosphate (R00507)
  Adenylyl sulfate + H2O <=> AMP + Sulfate (R00531)
  AMP + Sulfite + Thioredoxin disulfide <=> Adenylyl sulfate + Thioredoxin (R07176)
  3'-Phosphoadenylyl sulfate + Renilla luciferin <=> Adenosine 3',5'-bisphosphate + Luciferyl sulfate (R03138)
  3'-Phosphoadenylyl sulfate + Scymnol <=> Adenosine 3',5'-bisphosphate + 5beta-Scymnol sulfate (R07798)
  3'-Phosphoadenylyl sulfate + Cortisol <=> Adenosine 3',5'-bisphosphate + Cortisol 21-sulfate (R02839)
  3'-Phosphoadenylyl sulfate + Desulfo-A47934 <=> Adenosine 3',5'-bisphosphate + A47934 (R10655)
  3'-Phosphoadenylyl sulfate + Heparosan D-glucuronate <=> Adenosine 3',5'-bisphosphate + Heparosan-N-sulfate D-glucuronate (R13047)
  3'-Phosphoadenylyl sulfate + Heparan sulfate containing L-iduronate 2-sulfate <=> Adenosine 3',5'-bisphosphate + 3-O-Sulfated heparan sulfate containing L-iduronate 2-sulfate (R13048)
  3'-Phosphoadenylyl sulfate + 2-Methoxy-17beta-estradiol <=> Adenosine 3',5'-bisphosphate + 2-Methoxyestradiol-17beta 3-sulfate (R00537)
  3'-Phosphoadenylyl sulfate + Galactosyl-1-alkyl-2-acylglycerol <=> Adenosine 3',5'-bisphosphate + Seminolipid (R10805)
  7-Hydroxymethyl-12-methylbenz[a]anthracene + 3'-Phosphoadenylyl sulfate <=> 7-Hydroxymethyl-12-methylbenz[a]anthracene sulfate + Adenosine 3',5'-bisphosphate (R09444)
  3'-Phosphoadenylyl sulfate + 8-Methylthiooctyl-desulfoglucosinolate <=> Adenosine 3',5'-bisphosphate + 8-Methylthiooctyl glucosinolate (R11888)
  Quercetin 3,4'-bissulfate + 3'-Phosphoadenylyl sulfate <=> Quercetin 3,4',7-trissulfate + Adenosine 3',5'-bisphosphate (R06809)
  3'-Phosphoadenylyl sulfate + Dermatan <=> Adenosine 3',5'-bisphosphate + Dermatan 4-sulfate (R10873)
  3'-Phosphoadenylyl sulfate + [Heparan sulfate]-glucosamine <=> Adenosine 3',5'-bisphosphate + [Heparan sulfate]-N-sulfoglucosamine (R02122)
  3'-Phosphoadenylyl sulfate + L-Tyrosine methyl ester <=> Adenosine 3',5'-bisphosphate + L-Tyrosine methyl ester 4-sulfate (R04213)
  3'-Phosphoadenylyl sulfate + Glycochenodeoxycholate <=> Adenosine 3',5'-bisphosphate + Glycochenodeoxycholate 7-sulfate (R07289)
  3'-Phosphoadenylyl sulfate + Keratan sulfate <=> Adenosine 3',5'-bisphosphate + Keratan sulfate (R03553)
  3'-Phosphoadenylyl sulfate + Quercetin 3-sulfate <=> Adenosine 3',5'-bisphosphate + Quercetin 3,3'-bissulfate (R02632)
  3'-Phosphoadenylyl sulfate + OA-6129 B1 <=> Adenosine 3',5'-bisphosphate + OA-6129 C (R10751)

## Pathways
  Sulfur metabolism (rn00920)
  Metabolic pathways (rn01100)

## Orthologs
  phosphoadenosine phosphosulfate reductase [EC:1.8.4.8 1.8.4.10] (K00390)
  adenylylsulfate reductase, subunit A [EC:1.8.99.2] (K00394)
  adenylylsulfate reductase, subunit B [EC:1.8.99.2] (K00395)
  aryl sulfotransferase [EC:2.8.2.1] (K01014)
  alcohol sulfotransferase [EC:2.8.2.2] (K01015)
  estrone sulfotransferase [EC:2.8.2.4] (K01016)
  chondroitin 4-sulfotransferase 11 [EC:2.8.2.5] (K01017)
  galactosylceramide sulfotransferase [EC:2.8.2.11] (K01019)
  chondroitin 6-sulfotransferase 3 [EC:2.8.2.17] (K01020)
  heparan sulfate N-deacetylase/N-sulfotransferase NDST1 [EC:3.5.1.- 2.8.2.8] (K02576)
  heparan sulfate N-deacetylase/N-sulfotransferase NDST2 [EC:3.5.1.- 2.8.2.8] (K02577)
  heparan sulfate N-deacetylase/N-sulfotransferase NDST3 [EC:3.5.1.- 2.8.2.8] (K02578)
  heparan sulfate N-deacetylase/N-sulfotransferase NDST4 [EC:3.5.1.- 2.8.2.8] (K02579)
  chondroitin 4-sulfotransferase 12 [EC:2.8.2.5] (K04742)
  chondroitin 6-sulfotransferase 7 [EC:2.8.2.17] (K04743)
  adenylyl-sulfate reductase (glutathione) [EC:1.8.4.9] (K05907)
  chondroitin 4-sulfotransferase 13 [EC:2.8.2.5] (K07779)
  [heparan sulfate]-glucosamine 3-sulfotransferase 3 [EC:2.8.2.30] (K07809)
  dermatan 4-sulfotransferase 1 [EC:2.8.2.35] (K08105)
  N-acetylgalactosamine 4-sulfate 6-O-sulfotransferase [EC:2.8.2.33] (K08106)
  aromatic desulfoglucosinolate sulfotransferase [EC:2.8.2.24] (K11821)
  bile-salt sulfotransferase [EC:2.8.2.14] (K11822)
  flavonol 3-sulfotransferase [EC:2.8.2.25] (K13270)
  flavonol 4'-sulfotransferase [EC:2.8.2.27] (K13271)
  amine sulfotransferase [EC:2.8.2.3] (K16949)
  putative sulfotransferase [EC:2.8.2.-] (K18571)
  trehalose 2-sulfotransferase [EC:2.8.2.37] (K21014)
  hydroxyjasmonate sulfotransferase [EC:2.8.2.39] (K22312)
  aliphatic desulfoglucosinolate sulfotransferase [EC:2.8.2.38] (K22321)
  sulfate adenylyltransferase (ADP) / adenylylsulfatase [EC:2.7.7.5 3.6.2.1] (K22966)
